Candidate Homo sapiens genes, from OCR of the figure and alias matching: ACE2, MAVS, IRF3, IRF7, TLR7, MYD88, TRAF6, TBK1

Caption: The innate immune response of adipocytes and the modulation of SARS-CoV-2. Various pattern recognition receptors, such as TLR7/8, MDA5/RIG-I, and STING, play a crucial role in mediating innate antiviral responses. TLR7/8 detects single-stranded RNA, triggering the activation of IRF7 and the expression of IFN-α/β through the Myd88-dependent pathway. RIG-I and MDA5 recognize double-stranded RNA generated during viral replication, leading to the activation of IRF3 and IRF7 and the expression of IFN-α/β through MAVS. STING interacts with MAVS, activating IRF3/IRF7 and facilitating crosstalk between the RNA and DNA sensing pathways. These processes, essential for antiviral defense, can be hindered by SARS-CoV-2-derived non-structural proteins (Nsp)16, Nsp3, and Nsp1
Paper: The interplay of aging, adipose tissue, and COVID-19: a potent alliance with implications for health. Jorge Quarleri, et al. GeroScience. 2024 Jun;46(3):2915-2932. PMC11009220, F2
Pathway figure: Interplay of aging, adipose tissue, and COVID-19: a potent alliance with implications for health
